MGA-MAX transcriptional repressor complex
Organism: Homo sapiens
Complex Portal accession: CPX-2551

Transcriptional repressor which recognizes an E box hexanucleotide DNA consensus sequence 5'-CACGTG-3' located within gene promoters. Antagonises transcriptional activation by MYC family members by competing for available MAX to form heterodimers, competiing with other heterodimers for E-box-binding sites, and also potentially directly repressing bound genes.

Properties: The basic-helix-loop-helix-leucine zipper domain (bHLHZ region) is important for DNA binding with each component of the complex interacting with half of the recognition site. The C-termini of the leucine zipper regions are responsible for heterodimerization.

Gene Ontology: RNA polymerase II transcription repressor complex (GO:0090571); negative regulation of transcription by RNA polymerase II (GO:0000122); RNA polymerase II cis-regulatory region sequence-specific DNA binding (GO:0000978); DNA-binding transcription repressor activity, RNA polymerase II-specific (GO:0001227); nucleus (GO:0005634)

Components:
- MAX (Protein max, UniProt P61244)
- MGA (MAX gene-associated protein, UniProt Q8IWI9)

Evidence: biological system reconstruction evidence based on inference from background scientific knowledge used in manual assertion (ECO:0005547)
References: PMID 10601024, PMID 24384812